EC 2.4.1.142: chitobiosyldiphosphodolichol beta-mannosyltransferase (BRENDA)
Reaction: GDP-mannose + chitobiosyldiphosphodolichol = GDP + beta-(1->4)-D-mannosylchitobiosyldiphosphodolichol
Class: Transferases > Glycosyltransferases > Hexosyltransferases
Synonyms: ALG1, ALG1 beta1,4 mannosyltransferase, Alg1 mannosyltransferase, Alg1 protein, beta1,4-MT, chitobiosyldiphosphodolichol beta-mannosyltransferase, GDP-Man:GlcNAc2-PP-dolichol mannosyltransferase, GDP-mannose-dolichol diphosphochitobiose mannosyltransferase, guanosine diphosphate-mannose:GlcNAc2-PP-dolichol mannosyltransferase-1, guanosine diphosphomannose-dolichol diphosphochitobiose mannosyltransferase, mannosyltransferase I, MT-1, MT-I
BRENDA pathways: dolichyl-diphosphooligosaccharide biosynthesis
KEGG pathways: N-Glycan biosynthesis; Various types of N-glycan biosynthesis
MetaCyc pathways: protein N-glycosylation initial phase (eukaryotic)

Protein:
- Sus scrofa, Glycine max, Homo sapiens, Saccharomyces cerevisiae [Kaushal 1986, Kaushal 1987, Schwarz 2004, Gao 2004, Grubenmann 2004]
- Alg1 (D4A5S6); Rattus norvegicus [Kobayashi 2018]
- ALG1 (P16661); Saccharomyces cerevisiae, Saccharomyces cerevisiae ATCC 204508 [Ramirez 2017, Xu 2018]
- ALG1 (Q9BT22); Homo sapiens [Kranz 2004, Takahashi 2000, Dupre 2010, Kobayashi 2018]
- ALG1 (Q9BT22) (gene HMT-1); Homo sapiens [Takahashi 2017]

Natural substrates and products:
- patient with congenital disorder of glycosylation is compound heterozygous for three mutations in the ALG1 gene, leading to the amino acid substitutions S150R and D429E on one allele and S258L on the other. The detrimental effect of these mutations on ALG1 protein function is demonstrated in a complementation assay. This novel type of congenital disorder of glycosylation should be referred to as CDG-Ik; Homo sapiens [Grubenmann 2004]
- the molecular nature of severe multisystemic disorder with a recurrent nonimmune hydrops fetalis is identified as deficiency of GDP-Man:GlcNAc2-PP-dolichol mannosyltransferase caused by a C773T transition; Homo sapiens [Schwarz 2004]
- two distinct complexes that contain multiple copies of Alg1 mannosyltransferase are identified. The two Alg1-containing complexes differ from one another in that one complex contains Alg2 and the other contains Alg11. Physical association of the functionally related catalytic enzymes involved in lipid-linked oligosaccharide synthesis provides an additional level of regulation that assures proper construction of the complex oligosaccharides; Saccharomyces cerevisiae [Gao 2004]
- GDP-alpha-D-mannose + chitobiosyldiphosphodolichol -> GDP + beta-(1->4)-D-mannosylchitobiosyldiphosphodolichol; Sus scrofa, Homo sapiens [Kaushal 1986, Takahashi 2017]
- GDP-alpha-D-mannose + N-acetyl-beta-D-glucosaminyl-(1->4)-N-acetyl-alpha-D-glucosaminyl-diphosphodolichol -> GDP + beta-D-mannosyl-(1->4)-N-acetyl-beta-D-glucosaminyl-(1->4)-N-acetyl-alpha-D-glucosaminyl-diphosphodolichol; Saccharomyces cerevisiae, Saccharomyces cerevisiae ATCC 204508, Homo sapiens, Rattus norvegicus [Ramirez 2017, Xu 2018, Kobayashi 2018]

Substrates and products:
- Alg1 protein transfers a second beta-linkage mannose to the GlcNAc2-PP-Phy (phytanyl-diphosphoryl-alpha-N, N'-diacetylchitobioside) substrate; Saccharomyces cerevisiae, Saccharomyces cerevisiae ATCC 204508 [Xu 2018]
- chemo-enzymatic synthesis of lipid-linked GlcNAc2Man5 oligosaccharides using recombinant Alg1, Alg2 and Alg11 proteins. Comparison to the reaction of dolichyl-diphosphooligosaccharide-protein glycosyltransferase subunit STT3A (EC 2.4.99.18); Saccharomyces cerevisiae, Saccharomyces cerevisiae ATCC 204508 [Ramirez 2017]
- GDP-alpha-D-mannose + chitobiosyldiphosphodolichol -> GDP + beta-(1->4)-D-mannosylchitobiosyldiphosphodolichol; Glycine max, Homo sapiens [Kaushal 1987, Kranz 2004]
- GDP-alpha-D-mannose + diphosphodolichyl-N-acetyl-D-glucosaminyl-N-acetyl-D-glucosamine -> GDP + beta-(1->4)-D-mannosylchitobiosyl diphosphodolichol; Homo sapiens [Dupre 2010]

Metals and ions:
- Ca2+ (less stimulatory than Mg2+); Sus scrofa [Kaushal 1986]
- Mg2+ (absolute requirement for activity, optimum activity at 5mM); Sus scrofa [Kaushal 1986]
- Mg2+ (requirement for activity); Glycine max [Kaushal 1987]
- Mn2+ (less stimulatory than Mg2+); Sus scrofa [Kaushal 1986]

Activators (+):
- NP-40; Glycine max [Kaushal 1987]
- NP-40 (optimum activity at 0.1%); Sus scrofa [Kaushal 1986]
- phosphatidic acid; Glycine max [Kaushal 1987]
- phosphatidylcholine; Glycine max [Kaushal 1987]
- phosphatidylserine; Glycine max [Kaushal 1987]
- Phospholipid; Glycine max [Kaushal 1987]
- Triton X-100 (optimum activity at 0.08-0.1%); Glycine max [Kaushal 1987]

Inhibitors (-):
- GDP; Sus scrofa, Glycine max [Kaushal 1986, Kaushal 1987]
- GDP-glucose; Sus scrofa, Glycine max [Kaushal 1986, Kaushal 1987]
- GMP; Sus scrofa, Glycine max [Kaushal 1986, Kaushal 1987]
- GTP; Sus scrofa, Glycine max [Kaushal 1986, Kaushal 1987]
- p-chloromercuribenzenesulfonic acid; Sus scrofa [Kaushal 1986]

KM:
- 0.0005 mM for GDP-mannose; Sus scrofa [Kaushal 1986]
- 0.0017 mM for GDP-mannose; Glycine max [Kaushal 1987]

Function:
- Alg1, a beta-1,4 mannosyltransferase (MTase), physically interacts with Alg2 (EC 2.4.1.132) and Alg11 (EC 2.4.1.257) proteins to form the multienzyme complex which catalyzes the addition of all five mannose to generate the Man5GlcNAc2-PP-Dol intermediate. Alg1 plays a central role in the formation of the multi-MTase, the topological information of Alg1 including the molecular mechanism of membrane association is analyzed. Alg1 shares structure similarity with Alg13/14 complex, which has been defined as a membrane-associated GT-B GTase, structural similarities, overview; Saccharomyces cerevisiae [Xu 2018]
- malfunction (a deficiency in guanosine diphosphate-mannose:GlcNAc2-PP-dolichol mannosyltransferase-1 causes type I congenital disorders of glycosylation); Homo sapiens [Dupre 2010]
- metabolism (for proper accomplishment of protein N-glycosylation, early assembly of dolichol-linked oligosaccharides on cytoplasmic side of the rough endoplasmic reticulum membrane must progress at a rate greater than subsequent flipping of dolichol-linked oligosaccharides into luminal side. To assure this, all activities of five glycosyltransferases involved in early DLO assembly are required in addition to their substrates. If any of them is diminished, eukaryotic cell would not be able to survive); Homo sapiens [Takahashi 2017]
- physiological function (ALG1 is presumed to be involved in the regulation of the protein N-glycosylation. Genetic association of WDR3 and ALG1 in schizophrenia); Rattus norvegicus [Kobayashi 2018]
- physiological function (ALG1 is presumed to be involved in the regulation of the protein N-glycosylation. Genetic association of WDR3 and ALG1 in schizophrenia. The WDR3 gene may likely be a sensitive factor in female patients with schizophrenia); Homo sapiens [Kobayashi 2018]
- physiological function (the enzyme is involved in the early assembly of dolichol-linked oligosaccharides. Early dolichol-linked oligosaccharide assembly from dolichyl phosphate to Man5GlcNAc2-PP-Dol is a fundamental and essential event for viability of eukaryotic cells, especially multicellular organisms. Analysis of transcriptional regulation, overview. The 200 bp region upstream from HMT-1 open reading frame is crucial for both positive and negative regulation of the HMT-1 transcription); Homo sapiens [Takahashi 2017]

Expression:
- up-regulated (chitobiosyldiphosphodolichol beta-mannosyltransferase (ALG1) mRNAs are upregulated greater in the adult (postnatal days 50) than in the infant (postnatal days 8) rats by schizophrenomimetics, methamphetamine and phencyclidine); Rattus norvegicus [Kobayashi 2018]

Localisation:
- endoplasmic reticulum; Saccharomyces cerevisiae [Gao 2004]
- endoplasmic reticulum (ER, the predicted transmembrane domain localizes the N-terminus of Alg1 into the ER lumen. The N-terminal transmembrane domain including the following positively charged amino acids and an N-terminal amphiphilic-like alpha-helix domain exposed on the protein surface strictly coordinate the Alg1 orientation on the ER membrane. The N- and C-termini of Alg1 are located to luminal and cytosolic side of the ER, respectively. The conserved proline 20 residue has no effect on its membrane-spanning property. The positively charged amino acids (K35, K38, K39 and R40) downstream of the N-terminal transmembrane region are important for ER membrane attachment); Saccharomyces cerevisiae [Xu 2018]
- membrane (membrane topology of Alg1, overview. A conserved alpha-helix domain, Alg1 Nalpha3 domain, contributes to the membrane association of Alg1 protein); Saccharomyces cerevisiae [Xu 2018]
- microsome; Sus scrofa, Glycine max, Homo sapiens [Kaushal 1986, Kaushal 1987, Dupre 2010]
- rough endoplasmic reticulum membrane (luminal side); Homo sapiens [Takahashi 2017]

Source tissue:
- tissue specific enzyme expression analysis: the HMT-1 expression is generally upregulated in liver, kidney, spleen, pancreas, testis and ovary, possibly reflecting high demand of N-glycans for proteins produced in these tissues. Inversely, its expression is downregulated in skeletal muscle, thymus, prostate and small intestine for unknown reason; Homo sapiens [Takahashi 2017]
- brain fetal; Homo sapiens [Takahashi 2000]
- HeLa cell; Homo sapiens [Takahashi 2017]
- kidney; Homo sapiens [Takahashi 2017]
- liver; Sus scrofa, Homo sapiens [Kaushal 1986, Takahashi 2017]
- ovary; Homo sapiens [Takahashi 2017]
- pancreas; Homo sapiens [Takahashi 2017]
- prostate; Homo sapiens [Takahashi 2017]
- skeletal muscle; Homo sapiens [Takahashi 2017]
- skin fibroblast; Homo sapiens [Dupre 2010]
- small intestine; Homo sapiens [Takahashi 2017]
- spleen; Homo sapiens [Takahashi 2017]
- testis; Homo sapiens [Takahashi 2017]
- thymus; Homo sapiens [Takahashi 2017]

Variants:
- chemo-enzymatic synthesis of lipid-linked GlcNAc2Man5 oligosaccharides using recombinant Alg1, Alg2 (from human, EC 2.4.1.257), and Alg11 (from yeast, EC 2.4.1.131) proteins, chemo-enzymatic synthesis strategy to extend the glycan moiety of synthetic LLO analogues to Dol-PP-GlcNAc2Man5, method, overview; Saccharomyces cerevisiae [Ramirez 2017]
- deletion of the first 32 (alg1NDELTA32), 40 (alg1NDELTA40) or 50 (alg1NDELTA50) amino acids of Alg1p. Alg1NDELTA32 protein lacks the predicted N-terminal transmembrane domain, and further deletion of additional eight amino acids, including four positively charged residues, results in Alg1NDELTA40. Moreover, in Alg1NDELTA50, the first beta-sheet of Alg1 is completely eliminated. Mutant alg1NDELTA50 fails to rescue cell growth at the 30°C. Cells expressing alg1NDELTA32 show normal growth, similar to those expressing full-length Alg1, at normal temperature of 30°C and also relatively similar protein expression level. However, when the temperature is raised to 37°C, alg1NDELTA32-expressing cells show an obvious growth defect. The alg1NDELTA40-expressing cells exhibit a similar growth state as wild-type Alg1-expressing cells at 30°C, but partially affected growth at 37°C. Alg1NDELTA40 associates with the endoplasmic reticulum membrane in a nonperipheral manner, as does wild-type Alg1; Saccharomyces cerevisiae [Xu 2018]
- genotyping 10 single nucleotide polymorphisms from gene ALG1 are identified using the Japanese case-control sample (1808 schizophrenics and 2170 matched controls). Genotype-phenotype correlation analysis in schizophrenia patients, overview; Homo sapiens [Kobayashi 2018]
- the molecular nature of severe multisystemic disorder with a recurrent nonimmune hydrops fetalis is identified as deficiency of GDP-Man:GlcNAc2-PP-dolichol mannosyltransferase caused by the C773T transition; Homo sapiens [Schwarz 2004]
- C396Y (the mutation is associated with congenital disorders of glycosylation); Homo sapiens [Dupre 2010]
- D429E (patient with congenital disorder of glycosylation is compound heterozygous for three mutations in the ALG1 gene, leading to the amino acid substitutions S150R and D429E on one allele and S258L on the other. The detrimental effect of these mutations on ALG1 protein function is demonstrated in a complementation assay. This novel type of congenital disorder of glycosylation should be reffered to as CDG-Ik); Homo sapiens [Grubenmann 2004]
- E342L (mutation in the semiconserved regions of the HMT-1 gene causes drastically reduced enzyme activity, leading to a severe disease with death in early infancy); Homo sapiens [Kranz 2004]
- G145D (the mutation is associated with congenital disorders of glycosylation); Homo sapiens [Dupre 2010]
- K35A/K38A/K39A/R40A/V106I/M109L/V110I/V113I/V117I/I120L (site-directed mutagenesis, hydrophobic mut6 substitution of truncation mutant Alg1DELTA32 with additional mutations K35A, K38A, K39A, R40A. The mutant shows slower growth and decreased protein amount in membrane fraction compared to mutant Alg1NDELTA32-mut6A); Saccharomyces cerevisiae [Xu 2018]
- M377V (the mutation is associated with congenital disorders of glycosylation); Homo sapiens [Dupre 2010]
- R276W (the mutation is associated with congenital disorders of glycosylation); Homo sapiens [Dupre 2010]
- R438W (the mutation is associated with congenital disorders of glycosylation); Homo sapiens [Dupre 2010]
- S150R (patient with congenital disorder of glycosylation is compound heterozygous for three mutations in the ALG1 gene, leading to the amino acid substitutions S150R and D429E on one allele and S258L on the other. The detrimental effect of these mutations on ALG1 protein function is demonstrated in a complementation assay. This novel type of congenital disorder of glycosylation should be reffered to as CDG-Ik); Homo sapiens [Grubenmann 2004]
- S150R (the mutation is associated with congenital disorders of glycosylation); Homo sapiens [Dupre 2010]
- S1A (site-directed mutagenesis, the N-terminal S2A-inserted Alg1p (FLAG-S2A-Alg1) is N-glycosylated by confirming the shift of protein band after PNGase treatment, whereas the C-terminal inserted form (Alg1-S2A-FLAG) is not); Saccharomyces cerevisiae [Xu 2018]
- S1A/P20L (site-directed mutagenesis, no difference in N-glycosylation pattern after the replacement of proline residue is observed compared to the S2A mutant); Saccharomyces cerevisiae [Xu 2018]
- S258L (mutation in the semiconserved regions of the HMT-1 gene causes drastically reduced enzyme activity, leading to a severe disease with death in early infancy); Homo sapiens [Kranz 2004]
- S258L (patient with congenital disorder of glycosylation is compound heterozygous for three mutations in the ALG1 gene, leading to the amino acid substitutions S150R and D429E on one allele and S258L on the other. The detrimental effect of these mutations on ALG1 protein function is demonstrated in a complementation assay. This novel type of congenital disorder of glycosylation should be reffered to as CDG-Ik); Homo sapiens [Grubenmann 2004]
- S258L (the mutation is associated with congenital disorders of glycosylation); Homo sapiens [Dupre 2010]
- V106I/M109L/V110I/V113I/V117I/I120L (site-directed mutagenesis, hydrophobic mut6 substitution of truncation mutant Alg1DELTA40, Alg1NDELTA40-mut6A is barely detected in either the membrane fraction or the cytosolic fraction, indicating that this mutant protein has been degraded. Alg1NDELTA40-mut6A mutant protein shows activity in vitro. Alg1NDELTA32-mut6A appears to function similar to intact Alg1 at 30°C and a similar expression level as wild-type Alg1); Saccharomyces cerevisiae [Xu 2018]

Subunits:
- two distinct complexes that contain multiple copies of Alg1 mannosyltransferase are identified. The two Alg1-containing complexes differ from one another in that one complex contains Alg2 and the other contains Alg11. Alg1 self-assembles through a C-terminal domain that is distinct from the region required for its association with Alg2 or Alg11; Saccharomyces cerevisiae [Gao 2004]

pH optimum:
- 6.9-7; Glycine max [Kaushal 1987]
- 7; Sus scrofa [Kaushal 1986]
- 7.2 (assay at); Saccharomyces cerevisiae [Xu 2018]
- 7.5 (assay at); Saccharomyces cerevisiae [Ramirez 2017]

Temperature optimum:
- 30 °C (assay at); Saccharomyces cerevisiae [Xu 2018]
- 37 °C (assay at); Sus scrofa, Saccharomyces cerevisiae [Kaushal 1986, Ramirez 2017]

Storage:
- -18ºC, 0.5 mM DTT, 20% glycerol, several weeks; Sus scrofa [Kaushal 1986]
- frozen, Tris-buffer, pH 7.0, 0.5 mM DTT, 20% glycerol, 0.1% detergent, 1 month; Glycine max [Kaushal 1987]

Cloning:
- expression in Saccharomyces cerevisiae; Homo sapiens [Takahashi 2000]
- expression of wild-type and mutant hALG1 in Saccharomyces cerevisiae alg1-1 strain; Homo sapiens [Schwarz 2004]
- gene ALG1, located on chromosome 16p13.3, genomic structure, genotyping. Gene-gene interaction analysis of genes ALG1 and WDR3; Homo sapiens [Kobayashi 2018]
- gene Alg1, recombinant expression of GFP-tagged enzyme in Saccharomyces cerevisiae, recombinant expression of His6- or FLAG-tagged Alg1 mutants in Saccharomyces cerevisiae strain XGY29, in which chromosomal ALG1 is under the control of the glucose-repressible GAL1/10 promoter; Saccharomyces cerevisiae [Xu 2018]
- gene ALG1, recombinant expression of N-terminally His10-tagged enzyme in Escherichia coli strain BL21-Gold (DE3); Saccharomyces cerevisiae [Ramirez 2017]
- gene HMT-1, DNA and amino acid sequence determination and analysis, cloning from HeLa cells, subcloning in Escherichia coli strain JM109. Detection of potential cis-acting motifs in a 1 kb region upstream from initiation codon of the HMT-1 and analysis of transcriptional regulation of gene HMT-1, determination of initiation site for the HMT-1 transcription, overview. Semi-quantitative RT-PCR enzyme expression analysis. Expression profile of the HMT-1 among various tissues, overview; Homo sapiens [Takahashi 2017]
- glycosylation and growth of Alg1-deficient PRY56 yeast cells, showing a temperature-sensitive phenotype, can be restored by the human wild-type allele, only slight restoration is observed after transformation with the patients allelles. One patient has homozygous point mutation S258L, the other patient is compound heterozygous for the mutations S258L and E342O. Mutation in the semiconserved regions of the HMT-1 gene causes drastically reduced enzyme activity, leading to a severe disease with death in early infancy; Homo sapiens [Kranz 2004]
- patient with congenital disorder of glycosylation is compound heterozygous for three mutations in the ALG1 gene, leading to the amino acid substitutions S150R and D429E on one allele and S258L on the other. The detrimental effect of these mutations on ALG1 protein function is demonstrated in a complementation assay. This novel type of congenital disorder of glycosylation should be reffered to as CDG-Ik; Homo sapiens [Grubenmann 2004]

Purification:
- DEAE-cellulose, epoxy-activated-Sepharose; Sus scrofa [Kaushal 1986]
- DEAE-cellulose, GDP-affinity column; Glycine max [Kaushal 1987]
- recombinant N-terminally His10-tagged enzyme ALG1 from Escherichia coli strain BL21-Gold (DE3) by nickel affinity chromatography, tag cleavage by TEV protease, and gel filtration; Saccharomyces cerevisiae [Ramirez 2017]

Application:
- pharmacology (the WD repeat domain 3 (WDR3) and chitobiosyldiphosphodolichol beta-mannosyltransferase (ALG1) genes are target candidates for schizophrenia-related molecules, whose mRNAs are upregulated in the adult (postnatal week seven), but not in the infant (postnatal week one) rats by an indirect dopamine agonist, and phencyclidine, an antagonist of the NMDA receptor); Rattus norvegicus [Kobayashi 2018]

Names used:
- ALG1; Homo sapiens, Saccharomyces cerevisiae, Rattus norvegicus [Dupre 2010, Ramirez 2017, Xu 2018, Kobayashi 2018]
- ALG1 beta1,4 mannosyltransferase; Homo sapiens [Grubenmann 2004]
- Alg1 mannosyltransferase; Saccharomyces cerevisiae [Gao 2004]
- Alg1 protein; Saccharomyces cerevisiae [Gao 2004]
- Alg1p; Saccharomyces cerevisiae [Xu 2018]
- beta-1,4 mannosyltransferase; Saccharomyces cerevisiae [Xu 2018]
- beta1,4-MT; Homo sapiens [Takahashi 2017]
- chitobiosyldiphosphodolichol beta-mannosyltransferase; Homo sapiens [Takahashi 2017]
- GDP-Man:GlcNAc2-PP-dolichol mannosyltransferase; Homo sapiens [Schwarz 2004]
- guanosine diphosphate-mannose:GlcNAc2-PP-dolichol mannosyltransferase-1; Homo sapiens [Dupre 2010]
- mannosyltransferase I; Homo sapiens [Kranz 2004]
- MT-1; Homo sapiens [Dupre 2010]
- MT-I; Homo sapiens [Kranz 2004]

References:
[Kaushal 1986] Kaushal, G.P.; Elbein, A.D. Purification and properties of beta-mannosyltransferase that synthesizes Man-beta-GlcNAc-GlcNAc-pyrophosphoryl-dolichol (1986), Arch. Biochem. Biophys., 250, 38-47.
[Kaushal 1987] Kaushal, G.P.; Elbein, A.D. Partial purification and characterization of beta-mannosyltransferase from suspension-cultured soybean cells (1987), Biochemistry, 26, 7953-7960.
[Schwarz 2004] Schwarz, M.; Thiel, C.; Lubbehusen, J.; Dorland, B.; de Koning, T.; von Figura, K.; Lehle, L.; Korner, C. Deficiency of GDP-Man:GlcNAc2-PP-dolichol mannosyltransferase causes congenital disorder of glycosylation type Ik (2004), Am. J. Hum. Genet., 74, 472-481.
[Kranz 2004] Kranz, C.; Denecke, J.; Lehle, L.; Sohlbach, K.; Jeske, S.; Meinhardt, F.; Rossi, R.; Gudowius, S.; Marquardt, T. Congenital disorder of glycosylation type Ik (CDG-Ik): a defect of mannosyltransferase I (2004), Am. J. Hum. Genet., 74, 545-551.
[Takahashi 2000] Takahashi, T.; Honda, R.; Nishikawa, Y. Cloning of the human cDNA which can complement the defect of the yeast mannosyltransferase I-deficient mutant alg 1 (2000), Glycobiology, 10, 321-327.
[Gao 2004] Gao, X.D.; Nishikawa, A.; Dean, N. Physical interactions between the Alg1, Alg2, and Alg11 mannosyltransferases of the endoplasmic reticulum (2004), Glycobiology, 14, 559-570.
[Grubenmann 2004] Grubenmann, C.E.; Frank, C.G.; Huelsmeier, A.J.; Schollen, E.; Matthijs, G.; Mayatepek, E.; Berger, E.G.; Aebi, M.; Hennet, T. Deficiency of the first mannosylation step in the N-glycosylation pathway causes congenital disorder of glycosylation type Ik (2004), Hum. Mol. Genet., 13, 535-542.
[Dupre 2010] Dupre, T.; Vuillaumier-Barrot, S.; Chantret, I.; Yaye, H.S.; Le Bizec, C.; Afenjar, A.; Altuzarra, C.; Barnerias, C.; Burglen, L.; de Lonlay, P.; Feillet, F.; Napuri, S.; Seta, N.; Moore, S.E. Guanosine diphosphate-mannose:GlcNAc2-PP-dolichol mannosyltransferase deficiency (congenital disorders of glycosylation type Ik): five new patients and seven novel mutations (2010), J. Med. Genet., 47, 729-735.
[Takahashi 2017] Takahashi, T.; Nedachi, T.; Etoh, T.; Tachikawa, H.; Gao, X.D. Identification and characterization of transcriptional control region of the human beta 1,4-mannosyltransferase gene (2017), Cytotechnology, 69, 417-434.
[Ramirez 2017] Ramirez, A.S.; Boilevin, J.; Lin, C.W.; Ha Gan, B.; Janser, D.; Aebi, M.; Darbre, T.; Reymond, J.L.; Locher, K.P. Chemo-enzymatic synthesis of lipid-linked GlcNAc2Man5 oligosaccharides using recombinant Alg1, Alg2 and Alg11 proteins (2017), Glycobiology, 27, 726-733 .
[Xu 2018] Xu, X.X.; Li, S.T.; Wang, N.; Kitajima, T.; Yoko-O, T.; Fujita, M.; Nakanishi, H.; Gao, X.D. Structural and functional analysis of Alg1 beta-1,4 mannosyltransferase reveals the physiological importance of its membrane topology (2018), Glycobiology, 28, 741-753 .
[Kobayashi 2018] Kobayashi, M.; Jitoku, D.; Iwayama, Y.; Yamamoto, N.; Toyota, T.; Suzuki, K.; Kikuchi, M.; Hashimoto, T.; Kanahara, N.; Kurumaji, A.; Yoshikawa, T.; Nishikawa, T. Association studies of WD repeat domain 3 and chitobiosyldiphosphodolichol beta-mannosyltransferase genes with schizophrenia in a Japanese population (2018), PLoS ONE, 13, e0190991 .